Pathway: (R)-pantothenate biosynthesis
Organism: Pseudomonas putida (strain W619)

Class: Cofactor biosynthesis

Sub-pathway: (R)-pantoate from 3-methyl-2-oxobutanoate
Step 1 of 2: 3-methyl-2-oxobutanoate hydroxymethyltransferase, gene panB (PputW619_0734), UniProt B1J2C2, EC 2.1.2.11
  (6R)-5,10-methylene-5,6,7,8-tetrahydrofolate + 3-methyl-2-oxobutanoate + H2O = 2-dehydropantoate + (6S)-5,6,7,8-tetrahydrofolate [RHEA:11824]
  Cofactors: Mg(2+)
  Location: Cytoplasm
  Function: Catalyzes the reversible reaction in which hydroxymethyl group from 5,10-methylenetetrahydrofolate is transferred onto alpha-ketoisovalerate to form ketopantoate.
  Evidence for the pathway: by sequence model

Sub-pathway: (R)-pantothenate from (R)-pantoate and beta-alanine
Step 1 of 1: Pantothenate synthetase, gene panC (PputW619_0733), UniProt B1J2C1, EC 6.3.2.1
  (R)-pantoate + beta-alanine + ATP = (R)-pantothenate + AMP + diphosphate + H(+) [RHEA:10912]
  Location: Cytoplasm
  Evidence for the pathway: by sequence model
